Pathway: lipoprotein biosynthesis (diacylglyceryl transfer)
Organism: Mycoplasmoides pneumoniae (strain ATCC 29342 / M129 / Subtype 1) (Mycoplasma pneumoniae)

Class: Protein modification

Member: Phosphatidylglycerol--prolipoprotein diacylglyceryl transferase, gene lgt (MPN_224), UniProt P75547, EC 2.5.1.145
  L-cysteinyl-[prolipoprotein] + a 1,2-diacyl-sn-glycero-3-phospho-(1'-sn-glycerol) = an S-1,2-diacyl-sn-glyceryl-L-cysteinyl-[prolipoprotein] + sn-glycerol 1-phosphate + H(+) [RHEA:56712]
  Location: Cell membrane; Multi-pass membrane protein
  Evidence for the pathway: by sequence model
